ubiquinol-8 biosynthesis (early decarboxylation)

Organism: Escherichia coli K-12 MG1655
Source: EcoCyc 27.1

Identifier: PWY-6708
Synonyms: ubiquinone-8 biosynthesis (prokaryotic); ubiquinol-8 biosynthesis (prokaryotic)
Pathway class: Ubiquinol Biosynthesis
Part of: superpathway of ubiquinol-8 biosynthesis (early decarboxylation)
Linked pathways: 4-hydroxybenzoate -> 4-hydroxybenzoate biosynthesis II (bacteria); all-trans-octaprenyl diphosphate -> octaprenyl diphosphate biosynthesis
Evidence: experimental
References: PMID 11583838, 30686758

Summary:
General Background

Ubiquinone (also known as coenzyme Q) is an isoprenoid quinone that functions as an electron carrier in both prokaryotic and eukaryotic membranes. In E. coli and most other Gram-negative facultative anaerobes, it is one of three major isoprenoid quinones along with demethylmenaquinone and menaquinone (see pathways demethylmenaquinol-8 biosynthesis I and menaquinol-8 biosynthesis). Each quinone is required for respiration using different, but overlapping subsets of final electron acceptors. In E. coli, the quinone nucleus of ubiquinone is derived directly from 4-hydroxybenzoate, while the isoprenoid subunits of the polyisoprenoid tail are originally derived from the methylerythritol phosphate pathway (as indicated in the pathway links).

The number of isoprenoid subunits in the ubiquinone side chain varies in different species. The number is determined by the specific polyprenyl diphosphate synthase (see all-trans-octaprenyl-diphosphate synthase). For example, E. coli K-12 ubiquinone contains eight isoprenoid units, Saccharomyces cerevisiae six, rat and mouse nine, and humans ten. The ubiquinones are often named according to either the number of carbons in the side chain (e.g. ubi-30) or the number of isoprenoid subunits (e.g. Q-10).

Following addition of the polyprenyl tail, the 4-hydroxy-3-polyprenylbenzoate product is processed by decarboxylation, oxidation, and methylation. The prokaryotic and eukaryotic pathways differ in the order of these steps. In prokaryotes, the compound is first decarboxylated, followed by oxidation and methylation. In eukaryotes, the compound is oxidized and methylated prior to decarboxylation.

The ubiquinone biosynthesis pathway has been elucidated primarily by the use of mutant strains that accumulate pathway intermediates. However, some of the enzymes in this pathway have not been biochemically characterized.

About This Pathway

The best-studied ubiquinone biosynthesis pathway is that of E. coli K-12, which produces ubiquinone-8. The first committed step of the pathway is the conversion of chorismate to 4-hydroxybenzoate by chorismate lyase (see pathway 4-hydroxybenzoate biosynthesis II (bacteria)). The enzyme retains and is efficiently inhibited by the product of the reaction, 4-hydroxybenzoate, which may be a control mechanism for the ubiquinone biosynthesis pathway or a mechanism for delivery of 4-hydroxybenzoate to the membrane [PMID 11455603, 11825618].

The second step in the pathway is the transfer of the polyisoprenoid tail onto 4-hydroxybenzoate by the membrane-bound 4-hydroxybenzoate octaprenyltransferase. This is followed by decarboxylation of the ring structure by 3-octaprenyl-4-hydroxybenzoate decarboxylase, utilizing a cofactor provided by UbiX, to form 2-octaprenylphenol ([PMID 25647642, 26083743, 26083754] and commented in [PMID 26083748]). Under anaerobic conditions, this compound accumulates in the membrane and is not converted into ubiquinone. Further steps in the pathway require the presence of dioxygen [PMID 361395].

Subsequent steps also involve the alternating introduction of three hydroxyl and three methyl groups. With the exception of the UbiG methyltransferase that catalyzes both of the O-methyltransferase reactions, few of the enzymes have been studied biochemically, and their substrate and cofactor requirements are still unknown. Because the octaprenyl tail of ubiquinone is attached early in this pathway, it was long thought that the subsequent steps take place in the membrane. However, most of the biosynthetic enzymes do not show features of membrane proteins. It has now been shown that the biosynthetic steps take place within a soluble metabolon that shields the octaprenyl tail from the aqueous environment of the cytoplasm [PMID 30686758]. 

The product of this pathway is shown as ubiquinol, the fully reduced form of ubiquinone. It is present in the cytoplasmic membrane (see the electron transfer pathways listed under Aerobic Respiration).

Radiotracer studies in E. coli, yeast and mammalian cells have suggested that resveratrol and p-coumarate can serve as ring precursors for coenzyme Q biosynthesis [PMID 25681964].

In E. coli, ubiquinone was shown to be required for osmotic stress tolerance due to its effect on mechanical stability of the membrane [PMID 24509820].

Reviews: [PMID 24480387, 11583838, 35178585], Meganathan, R. and O. Kwon (2009) "Biosynthesis of Menaquinone (Vitamin K2) and Ubiquinone (Coenzyme Q)" EcoSal 3.6.3.3, Comment: [PMID 24643237]

Reaction steps:
1. all-trans-octaprenyl diphosphate + 4-hydroxybenzoate => diphosphate + 3-octaprenyl-4-hydroxybenzoate (EC 2.5.1.39; 4OHBENZOATE-OCTAPRENYLTRANSFER-RXN)
   enzyme: 4-hydroxybenzoate octaprenyltransferase, encoded by ubiA (b4040); cofactors: Mg2+; activated by CHAPS; inhibited by deoxycholate, Tween 80, Triton X-100; evidence: experimental, PMID 4552989, 8155731. Note: The pH optimum was determined using geranyl-PP as the substrate. Apparent Km values for geranyl-PP, farnesyl-PP, and solanesyl-PP are 255, 22, and 31 µM, respectively. The enzyme appears to be specific for the all-trans-polyprenyldiphosphates [PMID 8155731].  In addition to a lack of specificity for polyprenyl substrates, the enzyme can also accept a wide variety of benzoic acid derivatives and related compounds as substrates.
2. H+ + 3-octaprenyl-4-hydroxybenzoate => 2-octaprenylphenol + CO2 (EC 4.1.1.98; 3-OCTAPRENYL-4-OHBENZOATE-DECARBOX-RXN)
   enzyme: 3-octaprenyl-4-hydroxybenzoate decarboxylase, encoded by ubiD (b3843); cofactors: prenylated FMNH2, Mn2+; activated by methanol, L-dithiothreitol; inhibited by EDTA; evidence: experimental, PMID 4615746, 4897112, 782527. Note: The use of prenylated FMNH2 as a cofactor in the decarboxylation reaction was demonstrated using the fungal UbiD homolog Fdc1 from Aspergillus niger [PMID 26083754].
3. 2-octaprenylphenol + oxygen + NADPH + H+ => 3-(all-trans-octaprenyl)benzene-1,2-diol + H2O + NADP+ (EC 1.14.13.240; 2-OCTAPRENYLPHENOL-HYDROX-RXN)
   enzyme: 2-octaprenylphenol 6-hydroxylase, encoded by ubiI (b2906); evidence: experimental, PMID 23709220
4. S-adenosyl-L-methionine + 3-(all-trans-octaprenyl)benzene-1,2-diol => H+ + 2-methoxy-6-(all-trans-octaprenyl)phenol + S-adenosyl-L-homocysteine (EC 2.1.1.222; 2-OCTAPRENYL-6-OHPHENOL-METHY-RXN)
   enzyme: 2-octaprenyl-6-hydroxyphenol methylase, encoded by ubiG (b2232); evidence: experimental, PMID 8703953, 10419476
5. 2-methoxy-6-(all-trans-octaprenyl)phenol + oxygen + NADPH + H+ => 2-methoxy-6-all trans-octaprenyl-2-methoxy-1,4-benzoquinol + H2O + NADP+ (EC 1.14.13; 2-OCTAPRENYL-6-METHOXYPHENOL-HYDROX-RXN)
   enzyme: 2-octaprenyl-6-methoxyphenol 4-hydroxylase, encoded by ubiH (b2907); evidence: experimental, PMID 4572721
6. S-adenosyl-L-methionine + 2-methoxy-6-all trans-octaprenyl-2-methoxy-1,4-benzoquinol => H+ + 6-methoxy-3-methyl-2-all-trans-octaprenyl-1,4-benzoquinol + S-adenosyl-L-homocysteine (EC 2.1.1.201; 2-OCTAPRENYL-METHOXY-BENZOQ-METH-RXN)
   enzyme: 2-octaprenyl-6-methoxy-1,4-benzoquinol methylase, encoded by ubiE (b3833); evidence: experimental, PMID 9045837
7. 6-methoxy-3-methyl-2-all-trans-octaprenyl-1,4-benzoquinol + oxygen + a reduced electron acceptor => 3-demethylubiquinol-8 + H2O + an oxidized electron acceptor (EC 1.14.99.60; OCTAPRENYL-METHYL-METHOXY-BENZOQ-OH-RXN)
   enzyme: 3-demethoxyubiquinol 3-hydroxylase, encoded by ubiF (b0662); evidence: computational, experimental, PMID 4323297, 10802164
8. S-adenosyl-L-methionine + 3-demethylubiquinol-8 => H+ + ubiquinol-8 + S-adenosyl-L-homocysteine (EC 2.1.1.64; DHHB-METHYLTRANSFER-RXN)
   enzyme: 3-demethylubiquinone-8 3-O-methyltransferase, encoded by ubiG (b2232); cofactors: Zn2+; activated by L-dithiothreitol; evidence: experimental, PMID 769831, 10419476

Genes (7): ubiA, ubiD, ubiI, ubiG, ubiH, ubiE, ubiF
